pgr (ZFIN:ZDB-GENE-990415-214)
GO-CAM causal activity model. Organism: Danio rerio.

Annotated activities:
- pgr acts causally upstream of or within luteinizing hormone signaling pathway [mutant phenotype: PMID 27333837]
- pgr acts causally upstream of or within ovulation [mutant phenotype: PMID 25852646]
- pgr has nuclear steroid receptor activity [direct assay: PMID 19741208]
- pgr has steroid binding [direct assay: PMID 19741205]